Pathway: L-methionine biosynthesis via de novo pathway
Organism: Cyclobacterium marinum (strain ATCC 25205 / DSM 745 / LMG 13164 / NCIMB 1802) (Flectobacillus marinus)

Class: Amino-acid biosynthesis

Sub-pathway: O-acetyl-L-homoserine from L-homoserine
Step 1 of 1: Homoserine O-acetyltransferase, gene metXA (Cycma_4798), UniProt G0J5N4, EC 2.3.1.31
  L-homoserine + acetyl-CoA = O-acetyl-L-homoserine + CoA [RHEA:13701] PMID:28581482
  Location: Cytoplasm
  Evidence for the pathway: by sequence model
